OptFlux repository model iAbaylyiV4: superpathway of fucose and rhamnose degradation
Organism: Acinetobacter baylyi ADP1
1 reaction and 1 gene.
The model file names no subsystems; reactions are grouped by the subsystem or pathway that their identifiers have in BiGG, VMH, KEGG or MetaCyc, so a group may be only a fragment of its pathway.

- lactate + ubiquinone(40) → pyruvate + ubiquinol(40) in the cytosol. lactate oxidation, encoded by lldD [ACIAD0108].